RMI 12330A
Homo sapiens, Comparative Toxicogenomics Database, MeSH C014925

Interactions in context:
- RMI 12330A inhibits the reaction [tetramethylpyrazine results in increased activity of CFTR protein] (PMID 15763242)

Effects on cell and tissue processes:
- RMI 12330A results in decreased activation of adenylate cyclase activity, in Hepatocytes, Cell Line, Tumor (PMID 25513961)
- RMI 12330A inhibits the reaction [citronellal results in increased positive regulation of calcium ion import across plasma membrane], in Hepatocytes, Cell Line, Tumor (PMID 25513961)
